N-(n-butyl)-(bis-fluorophenyl)methoxytropane
Homo sapiens, Comparative Toxicogenomics Database, MeSH C504726

Interactions in context:
- N-(n-butyl)-(bis-fluorophenyl)methoxytropane inhibits the reaction [KCNH2 protein results in increased transport of Thallium] (PMID 19583963)
